(Glc)2(GlcNAc)2(Man)9(PP-Dol)1 (cpd21699) in ModelSEED biochemistry

KEGG G10599

Formed in:
- (Glc)1(GlcNAc)2(Man)9(PP-Dol)1 + Dolichyl D-glucosyl phosphate <=> Dolichyl phosphate + (Glc)2(GlcNAc)2(Man)9(PP-Dol)1 (rxn31503)
Consumed in:
- (Glc)2(GlcNAc)2(Man)9(PP-Dol)1 + Dolichyl D-glucosyl phosphate <=> Dolichyl phosphate + (Glc)3(GlcNAc)2(Man)9(PP-Dol)1 (rxn31504)